Protein complexes predicted from mass spectrometry experiments, hu.MAP 3.0, confidence level 6 of 6 (1 is the highest)
Organism: Homo sapiens

Complex 13322.1: GSR, CA2, ESD, TPI1, RBKS
Complex 13323.1: FAM86B2, H2BW1, ARHGEF40, ARK2N
Complex 13324.1: ARHGAP10, ARHGAP42, OPHN1, ENPP7, ARHGAP26
Complex 13325.1: CHTF8, RFC5, CHTF18, ATAD5, DSCC1
Complex 13326.1: GGT5, SLC1A4
Complex 13327.1: AFP, HIBADH, KBTBD8, DCUN1D4, ADCY10, ZNF692, BAZ2A
Complex 13328.1: PHACTR2, VENTX, POTEI, ANXA11, ACTA2, ACTC1, CAP1, ABRA, LRRC20, IL36R, COXFA4L2
Complex 13329.1: DCAF8L2, TBP, GTF2A1, GTF2A2, TBPL1, CUEDC2
Complex 13330.1: F5, OLR1, MMRN1
Complex 13331.1: ZNF311, ZNF621, TRIM39
Complex 13332.1: REG3A, REG3G, CHRAC1
Complex 13333.1: GATA2, DEFA6, ZFPM1, HTATIP2
Complex 13334.1: TST, FAM181A
Complex 13335.1: TACC2, TMF1, LONRF3, NAV2, BEGAIN, PRDM11, PSMC3IP
Complex 13336.1: USP45, PROX1, APEX2, RBM7
Complex 13337.1: YJEFN3, BNIP3L, ZBTB16, CORO6, EID2, EID2B, PHAF1, BCAS3, MAGEE1, BCL2L10, WIPI2
Complex 13338.1: CLEC16A, VPS52, RNF41, IL23A, ENOPH1
Complex 13339.1: LPXN, PTPN12, BTK, PSTPIP2, PLEKHH1, R3HDM2, ZBTB12
Complex 13340.1: MATN3, EDIL3, SLC38A6
Complex 13341.1: EREG, HGSNAT, ENTPD2
Complex 13342.1: WTIP, TRIP6, PTPN21, EFL1, AJUBA
Complex 13343.1: PPA1, HADH, PPP1R14B
Complex 13344.1: CDC25C, RPGR
Complex 13345.1: WIPF3, WASL, ASAP2, WIPF1, NCK2, PPFIA2, NCK1, CBL, ABL2, NCKAP1L, SHB, AMZ1, Q56UQ5, NHSL1, NHS, ITIH6, PIK3AP1, RAPH1, CYFIP1, ABI1, ENAH, M1AP, WIPF2, BRK1, CASKIN2, WASF1, CYFIP2, DOK1, ABI2, NHSL3, CBLC, WASF3, BAIAP2, NCKAP1, WASF2
Complex 13346.1: WTAP, VIRMA, CBLL1, METTL3, RBM15B, METTL14
Complex 13347.1: RFX1, RFX2, RFX3, SFSWAP, CDK20, LTO1, FOXJ1, TBC1D32, YAE1, CFAP20
Complex 13348.1: LRRTM4, SHOC2
Complex 13349.1: NUDT6, BOLA3, FAHD2B, FAHD2A
Complex 13350.1: C2orf72, INPP4B, TMEM151A
Complex 13351.1: SH2D1B, SIRPA, ROR1, SIRPB1, SIRPG
Complex 13352.1: ZNF749, ZNF623, AKAP3, PRKAR1A, MAP2, PRKAR2A, PRKACA, PRKACG, PRKACB, AKAP5, PRKAR1B, PRKAR2B, PRKX, AKAP13, SPA17, MAPRE1, PDE4DIP, CRYBG3, CEP68, AKAP14, GPR161, AKAP1, CDK5RAP2, AKAP9, AKAP19, ROPN1B, ROPN1, SCN11A, AKAP11, PALM2AKAP2
Complex 13353.1: PAK4, RFX1, FOXN2, RFX2, RFX3, CDK20, LTO1, FOXJ1, TBC1D32, YAE1, FBXL3, CFAP20
Complex 13354.1: HOXD13, SAMD11, L3MBTL1
Complex 13355.1: MAPK3, MAPK1, RPS6KA3, PTPRR, RFFL, ZDHHC11
Complex 13356.1: MIIP, BAD
Complex 13357.1: CHCHD2P9, RSPO1, BHLHE23, CHCHD10, FAF1, CHTOP
Complex 13358.1: PAGE2B, RAET1L
Complex 13359.1: GRK2, GRK3, HABP4, PPP1R16B
Complex 13360.1: DDX3X, ANG, RNASE1, HOXD4, HOXC6, RNASE2, RNASE3, RNH1, HOXB9, HOXB4, HOXA6, RNASE4, HOXA4, ZNF282
Complex 13361.1: ARVCF, AXIN1, CTNND1, NR3C1, AR, CDH1, CDH2, ZBTB25, APC, CTNNA2, CTNNA1, CTNNB1, CDH4, CDH8, CDH11, CDH12, MTERF2, AMER1, CDH24, ZFP82, KLHDC4, PKP4, CTNNBIP1, NINJ2, MAP10, CTNNA3, CDH10
